Reaction: zeaxanthin,NADH:oxygen oxidoreductase
KEGG reaction R10070

[Equation]
Zeaxanthin + 4 Reduced ferredoxin + 4 H+ + 2 Oxygen <=> Violaxanthin + 4 Oxidized ferredoxin + 2 H2O

[Compounds]
* H2O (C00001, H2O)
* Oxygen (C00007, O2)
* H+ (C00080, H)
* Reduced ferredoxin (C00138)
* Oxidized ferredoxin (C00139)
* Zeaxanthin (C06098, C40H56O2)
* Violaxanthin (C08614, C40H56O4)

[Substrate-product pairs]
* Zeaxanthin / Violaxanthin (RC03037)

[Enzymes]
* zeaxanthin epoxidase (EC 1.14.15.21)

[Orthologs]
* zeaxanthin epoxidase (ZEP, ABA1, K09838): Arabidopsis ABA1

[Comment]
* two-step reaction (see R06946+R06947)
